# Phosphatidylcholine Biosynthesis PC(13D5/13D5) (SMP0030261, PW031143)

Organism: Homo sapiens
Category: Metabolite Pathway / Metabolic

## Summary
Phosphatidylcholines (PC) are a class of phospholipids that incorporate a phosphocholine headgroup into a diacylglycerol backbone. They are the most abundant phospholipid in eukaryotic cell membranes and has both structural and signalling roles. In eukaryotes, there exist two phosphatidylcholine biosynthesis pathways: the Kennedy pathway and the methylation pathway. The Kennedy pathway begins with the direct phosphorylation of free choline into phosphocholine followed by conversion into CDP-choline and subsequently phosphatidylcholine. It is the major synthesis route in animals. The methylation pathway involves the 3 successive methylations of phosphatidylethanolamine to form phosphatidylcholine. The first reaction of the Kennedy pathway involves the cytosol-localized enzyme choline/ethanolamine kinase catalyzing the conversion of choline into phosphocholine. Second, choline-phosphate cytidylyltransferase, localized to the endoplasmic reticulum membrane, catalyzes the conversion of phosphocholine to CDP-choline. Last, choline/ethanolaminephosphotransferase catalyzes phosphatidylcholine biosynthesis from CDP-choline. It requires either magnesium or manganese ions as cofactors. A parallel Kennedy pathway forms phosphatidylethanolamine from ethanolamine - the only difference being a different enzyme, ethanolamine-phosphate cytidylyltransferase, catalyzing the second step. Phosphatidylethanolamine is also synthesized from phosphatidylserine in the mitochondrial membrane by phosphatidylserine decarboxylase. Phosphatidylethanolamine funnels into the methylation pathway in which phosphatidylethanolamine N-methyltransferase (PEMT) then catalyzes three sequential N-methylation steps to convert phosphatidylethanolamine to phosphatidylcholine. PEMT uses S-adenosyl-L-methionine as a methyl donor.

## Proteins
Phosphatidylethanolamine N-methyltransferase (PEMT, Q9UBM1); Phosphatidylserine decarboxylase proenzyme (PISD, Q9UG56); Ethanolamine-phosphate cytidylyltransferase (PCYT2, Q99447); Choline/ethanolaminephosphotransferase 1 (CEPT1, Q9Y6K0); Choline kinase alpha (CHKA, P35790); Choline-phosphate cytidylyltransferase A (PCYT1A, P49585)

## Metabolites
Adenosine diphosphate; Adenosine triphosphate; CDP-Choline; CDP-Ethanolamine; Carbon dioxide; Choline; Cytidine monophosphate; Cytidine triphosphate; DG(13D5/13D5/0:0); Ethanolamine; Hydrogen Ion; O-Phosphoethanolamine; PC(13D5/13D5); PE(13D5/13D5); PE-NMe(13D5/13D5); PE-NMe2(13D5/13D5); PS(13D5/13D5); Phosphorylcholine; Pyrophosphate; S-Adenosylhomocysteine; S-Adenosylmethionine

## Steps
1. PS(13D5/13D5) => PE(13D5/13D5) + Carbon dioxide; enzyme: Phosphatidylserine decarboxylase proenzyme (PISD)
2. PE(13D5/13D5) + S-Adenosylmethionine => PE-NMe(13D5/13D5) + S-Adenosylhomocysteine; enzyme: Phosphatidylethanolamine N-methyltransferase (PEMT)
3. PE-NMe(13D5/13D5) + S-Adenosylmethionine => S-Adenosylhomocysteine + PE-NMe2(13D5/13D5); enzyme: Phosphatidylethanolamine N-methyltransferase (PEMT); EC 2.1.1.71
4. PE-NMe2(13D5/13D5) + S-Adenosylmethionine => S-Adenosylhomocysteine + PC(13D5/13D5); enzyme: Phosphatidylethanolamine N-methyltransferase (PEMT); EC 2.1.1.71
5. Ethanolamine + Adenosine triphosphate => Adenosine diphosphate + Hydrogen Ion + O-Phosphoethanolamine; enzyme: Choline kinase alpha (CHKA); EC 2.7.1.82
6. Cytidine triphosphate + O-Phosphoethanolamine => CDP-Ethanolamine + Pyrophosphate; enzyme: Ethanolamine-phosphate cytidylyltransferase (PCYT2); EC 2.7.7.14
7. CDP-Ethanolamine + DG(13D5/13D5/0:0) => Cytidine monophosphate + PE(13D5/13D5); enzyme: Choline/ethanolaminephosphotransferase 1 (CEPT1)
8. Choline + Adenosine triphosphate => Adenosine diphosphate + Phosphorylcholine; enzyme: Choline kinase alpha (CHKA)
9. Cytidine triphosphate + Phosphorylcholine => CDP-Choline + Pyrophosphate; enzyme: Choline-phosphate cytidylyltransferase A (PCYT1A); EC 2.7.7.15
10. DG(13D5/13D5/0:0) + CDP-Choline => Cytidine monophosphate + Hydrogen Ion + PC(13D5/13D5); enzyme: Choline/ethanolaminephosphotransferase 1 (CEPT1)

## References
PMID 19915674, PMID 22791820, PMID 10893425, PMID 24387990, PMID 24387991, PMID 7918629, PMID 9083101, PMID 14702039